AS-IV in the pathogenesis of arrhythmia
Therapeutic potential and mechanistic insights of astragaloside IV in the treatment of arrhythmia: a comprehensive review. Meilian Chen, et al. Front Pharmacol. 2025;16(NA). PMC12018449, F1

Mechanisms of AS-IV in the pathogenesis of arrhythmia. Astragaloside IV exhibits anti-ischemia-reperfusion injury, anti-ion channel disorder, and anti-myocardial fibrosis effects through maintaining mitochondrial quality control, counteracting oxidative stress, exerting anti-inflammatory actions, and resisting apoptosis. It is capable of inhibiting the expression of Drp1, decreasing the release of Cyt C, influencing the opening of mPTP pores, suppressing mitochondrial fission and fragmentation, and preserving the integrity of mitochondrial structure and function. It can activate the PI3K/AKT//Nrf2/ARE signaling pathway, enhance the expression and nuclear translocation efficiency of Nrf2, initiate the expression of downstream antioxidant factors, and alleviate oxidative stress. It can restrain the activation of the NF-κB/TLR4/NLPR3 signaling pathway, reduce the expression of downstream inflammatory factors, and mitigate inflammation. It can inhibit the caspase pathway, regulate the expression of Bcl-2/bax, and decrease cardiomyocyte apoptosis

Candidate Homo sapiens genes, from OCR of the figure and alias matching: BAX, KEAP1, NLRP3, GPX1, MAF, TLR4
